MNXR105241: 7-alpha,27-Dihydroxycholesterol exchange

Reaction: (25R)-cholest-5-en-3beta,7alpha,26-triol [side 1] = (25R)-cholest-5-en-3beta,7alpha,26-triol [side 2]
Mass and charge balanced. Transport between compartments.
Compounds:
- (25R)-cholest-5-en-3beta,7alpha,26-triol (MNXM1104086; chebi:76592), C27H46O3, charge 0, SMILES C[C@@H](CO)CCC[C@@H](C)[C@H]1CC[C@H]2[C@@H]3[C@H](O)C=C4C[C@@H](O)CC[C@]4(C)[C@H]3CC[C@]12C

The same reaction in each source database:
- BiGG EX_xoltri27_e (7-alpha,27-Dihydroxycholesterol exchange): 7-alpha,27-Dihydroxycholesterol [model boundary] = 7-alpha,27-Dihydroxycholesterol [extracellular]
- BiGG XOLTRI27tc (27 trihydroxy cholesterol transport): 7-alpha,27-Dihydroxycholesterol [cytosol] = 7-alpha,27-Dihydroxycholesterol [endoplasmic reticulum]
- BiGG XOLTRI27te (27 trihydroxy cholesterol transport): 7-alpha,27-Dihydroxycholesterol [extracellular] = 7-alpha,27-Dihydroxycholesterol [cytosol]
- VMH XOLTRI27tc: 7alpha,26-dihydroxycholesterol [endoplasmic reticulum] => 7alpha,26-dihydroxycholesterol [cytosol]
- VMH XOLTRI27te: 7alpha,26-dihydroxycholesterol [cytosol] => 7alpha,26-dihydroxycholesterol [extracellular]
